MprA regulon
Klebsiella pneumoniae subsp. pneumoniae MGH 78578, RegPrecise 3

Biological process: Multidrug resistance
Effector: 2,4-Dinitrophenol; Carbonyl cyanide m-chlorophenylhydrazone
Regulator family: MarR
Regulator locus tag: KPN_03013
Regulog: MprA - Enterobacteriales
Regulator type: Transcription factor
Regulation mode: repressor
Size: 5 genes in 2 operons
Method: comparative genomics reconstruction; positions are relative to the first gene's start codon

Regulated operons:
Operon acrA-acrB
  Site: ATTTGTGAATGTATGTACCATA at -107 (score 6.4)
  acrA (KPN_00444): acriflavin resistance protein A
  acrB (KPN_00443): acriflavin resistance protein B
Operon mprA-emrA-emrB
  Site: ATTTGTCACAATAGTTATTATA at -150 (score 6.2)
  mprA (KPN_03013): Transcriptional repressor mprA (EmrR protein)
  emrA (KPN_03014): multidrug resistance protein A
  emrB (KPN_03015): multidrug resistance protein B
